MNXR168893: 4-hydroxysphinganine ceramide fatty acyl 2-hydroxylase

Reaction: 2 Fe(II)-[cytochrome b5] + an N-(1,2 saturated acyl)-(4R)-hydroxysphinganine + O2 = 2 Fe(III)-[cytochrome b5] + an N-(2R-hydroxyacyl)-4R-hydroxysphinganine + H2O
Not balanced or not checked.
Compounds:
- Fe(II)-[cytochrome b5] (MNXM1090125; rheaG:10438)
- an N-(1,2 saturated acyl)-(4R)-hydroxysphinganine (MNXM147021; chebi:86275), C20H40NO4*, charge 0, SMILES [*]CC(=O)N[C@@H](CO)[C@H](O)[C@H](O)CCCCCCCCCCCCCC
- O2 (MNXM735438; chebi:15379), O2, charge 0, SMILES O=O
- Fe(III)-[cytochrome b5] (MNXM1090126; rheaG:10439)
- an N-(2R-hydroxyacyl)-4R-hydroxysphinganine (MNXM726457; chebi:86274), C20H40NO5*, charge 0, SMILES [*][C@@H](O)C(=O)N[C@@H](CO)[C@H](O)[C@H](O)CCCCCCCCCCCCCC
- H2O (WATER; mnx:WATER), H2O, charge 0, SMILES [H]O[H]
EC numbers: 1.14.18.6 (4-hydroxysphinganine ceramide fatty acyl 2-hydroxylase)

The same reaction in each source database:
- Rhea 46520: an N-(1,2 saturated acyl)-(4R)-hydroxysphinganine + 2 Fe(II)-[cytochrome b5] + O2 + 2 H(+) = an N-(2R-hydroxyacyl)-4R-hydroxysphinganine + 2 Fe(III)-[cytochrome b5] + H2O
